Organism: Homo sapiens
EC: 1.16.1.-
Location: Cell membrane; Golgi apparatus membrane; Multi-pass membrane protein
General function: Involved in iron ion binding
Specific function: Metalloreductase that has the ability to reduce both Fe(3+) to Fe(2+) and Cu(2+) to Cu(1+). Uses NAD(+) as acceptor. Play a role in systemic metabolic homeostasis, integrating inflammatory and metabolic responses. Associated with obesity and insulin-resistance. Involved in inflammatory arthritis, through the regulation of inflammatory cytokines. Inhibits anchorage-independent cell proliferation
Domains: F420_oxidored (PF03807), Ferric_reduct (PF01794)

Associated metabolites:
FAD; Heme; NAD

Gene Ontology:
Component: integral to membrane; intrinsic to membrane; membrane part; cell part
Function: cation binding; iron ion binding; electron carrier activity; fad or fadh2 binding; oxidoreductase activity; adenyl nucleotide binding; purine nucleoside binding; nucleoside binding; transition metal ion binding; catalytic activity; binding; metal ion binding; ion binding
Process: metabolic process

References:
PMID 19159218, PMID 14702039, PMID 15489334, PMID 17974005, PMID 19787193, PMID 15897894, PMID 16227996, PMID 18430367, PMID 18381574, PMID 19660107, PMID 19289123

Protein: Metalloreductase STEAP4 (gene STEAP4, UniProt Q687X5, HMDBP08294, locus 7q21.12); also called Six-transmembrane epithelial antigen of prostate 4, SixTransMembrane protein of prostate 2, Tumor necrosis factor, alpha-induced protein 9